Reaction: 6-aminopenicillanate (MNXM2495) + a carboxylate (MNXM739617) = a penicillin (MNXM96383) + H2O (WATER)
Not balanced or not checked.
Compounds:
- 6-aminopenicillanate (MNXM2495; chebi:57869), C8H12N2O3S, charge 0, SMILES CC1(C)S[C@@H]2[C@H]([NH3+])C(=O)N2[C@H]1C(=O)[O-]
- a carboxylate (MNXM739617; metacycM:Carboxylates), CO2*, charge -1, SMILES [*]C(=O)[O-]
- a penicillin (MNXM96383; chebi:51356), C9H10N2O4S*, charge -1, SMILES [*]C(=O)N[C@@H]1C(=O)N2[C@@H]1SC(C)(C)[C@@H]2C(=O)[O-]
- H2O (WATER; mnx:WATER), H2O, charge 0, SMILES [H]O[H]

The same reaction in each source database:
- MetaCyc: a penicillin + H2O => 6-aminopenicillanate + a carboxylate

Names: penicillin amidase
EC numbers: 3.5.1.11 (penicillin amidase)
Source identifiers: MetaCyc PENICILLIN-AMIDASE-RXN
MetaNetX MNXR147541
